MNXR167489: dammarenediol 12-hydroxylase

Reaction: reduced [NADPH--hemoprotein reductase] (MNXM1090405) + dammarenediol-II (MNXM4560) + O2 (MNXM735438) = oxidized [NADPH--hemoprotein reductase] (MNXM1090406) + (20S)-protopanaxadiol (MNXM727267) + H2O (WATER)
Not balanced or not checked.
Compounds:
- reduced [NADPH--hemoprotein reductase] (MNXM1090405; rheaG:11964)
- dammarenediol-II (MNXM4560; chebi:62416), C30H52O2, charge 0, SMILES CC(C)=CCC[C@](C)(O)[C@H]1CC[C@]2(C)[C@@H]1CC[C@@H]1[C@@]3(C)CC[C@H](O)C(C)(C)[C@@H]3CC[C@]12C
- O2 (MNXM735438; chebi:15379), O2, charge 0, SMILES O=O
- oxidized [NADPH--hemoprotein reductase] (MNXM1090406; rheaG:11965)
- (20S)-protopanaxadiol (MNXM727267; chebi:75950), C30H52O3, charge 0, SMILES CC(C)=CCC[C@](C)(O)[C@H]1CC[C@]2(C)[C@@H]1[C@H](O)C[C@@H]1[C@@]3(C)CC[C@H](O)C(C)(C)[C@@H]3CC[C@]12C
- H2O (WATER; mnx:WATER), H2O, charge 0, SMILES [H]O[H]
EC numbers: 1.14.14.120 (dammarenediol 12-hydroxylase)

The same reaction in each source database:
- Rhea 38579: dammarenediol-II + reduced [NADPH--hemoprotein reductase] + O2 = (20S)-protopanaxadiol + oxidized [NADPH--hemoprotein reductase] + H2O + H(+)
